Organism: Homo sapiens
Source: DIANA-TarBase

Experimentally supported targets (67):
ADSL, AKAP11, AMER1, ARHGDIB, ARPC5, ATF7, B3GALT1, BUB3, CBL, CCSER2, CNST, CRY2, CSE1L, CTSS, DAZAP2, DUSP2, ELF1, EMC1, GALNT6, GGA1, GTF3C4, GTPBP2, HP1BP3, HSPA14, ICMT,
IRF2BP2, IRF4, ITSN2, KCTD12, LNPEP, MED28, MKNK2, MRPS27, NEXMIF, OAS2, OTUD6B, PAICS, PALS1, PELO, PLXNB2, POGK, PPP1R10, PURB, RAP1A, RBM14, REV3L, RGS1, RGS16, RNF19B, ROCK1,
SAR1A, STAG2, TAP2, TMA16, TMEM138, TNFSF9, TRIM71, UBC, UHMK1, USP3, WNK1, XPO7, ZBTB6, ZC3H12C, ZCCHC3, ZFP36L2, ZXDA

microRNA: hsa-miR-4496
